Gonane
KEGG compound C19639
Also called: 18-Norestrane

Properties
- Formula: C17H28
- Exact mass: 232.2191
- Mol weight: 232.40

Cross-references
- CAS: 4732-76-7
- PubChem: 124490291
